Curated chemical-gene interactions, Comparative Toxicogenomics Database
Organism: Homo sapiens

Interactions in context:
- the compound inhibits the reaction [1-(4-ethynylphenyl)-4-propyl-2,6,7-trioxabicyclo(2.2.2)octane binds to [GABRA1 protein binds to GABRB2 protein binds to GABRG2 protein]] (PMID 14637376)
- the compound inhibits the reaction [tert-butylbicyclophosphorothionate binds to [GABRA1 protein binds to GABRB2 protein binds to GABRG2 protein]] (PMID 14637376)
- the compound inhibits the reaction [1-(4-ethynylphenyl)-4-propyl-2,6,7-trioxabicyclo(2.2.2)octane binds to [GABRA2 protein binds to GABRB2 protein binds to GABRG2 protein]] (PMID 14637376)
- KCNQ2 protein mutant form results in increased susceptibility to the compound (PMID 26910900)
- NRXN1 protein affects the reaction [NLG-1 results in decreased susceptibility to the compound] (PMID 23638761)

Effects on cell and tissue processes:
- the compound results in increased apoptotic process, in Neurons, Cell Line, Tumor (PMID 33771525)
- Thiamine inhibits the reaction [the compound results in increased apoptotic process], in Neurons, Cell Line, Tumor (PMID 33771525)
- the compound results in decreased cell population proliferation, in Neurons, Cell Line, Tumor (PMID 33771525)
- Thiamine inhibits the reaction [the compound results in decreased cell population proliferation], in Neurons, Cell Line, Tumor (PMID 33771525)

Compound: Pentylenetetrazole (MeSH D010433)
